MNXR196003: p-coumaroyl-CoA:quinate hydroxycinnamoyltransferase

Reaction: (E)-4-coumaroyl-CoA (MNXM1363816) + L-quinate (MNXM736788) = CoA (MNXM727276) + trans-5-O-(4-coumaroyl)-D-quinate (MNXM733481)
Mass and charge balanced.
EC numbers: 2.3.1.133 (shikimate O-hydroxycinnamoyltransferase)

The same reaction in each source database:
- KEGG R07432 (p-coumaroyl-CoA:quinate hydroxycinnamoyltransferase): p-Coumaroyl-CoA + Quinate <=> CoA + p-Coumaroyl quinic acid
- MetaCyc RXN-2601: (E)-4-coumaroyl-CoA + L-quinate => trans-5-O-(4-coumaroyl)-D-quinate + coenzyme A
- ModelSEED rxn05136 (p-coumaroyl-CoA:quinate hydroxycinnamoyltransferase; R07432): 4-Coumaroyl-CoA + Quinate = CoA + p-Coumaroyl quinic acid
- ModelSEED rxn31990 (p-coumaroyl-CoA:quinate hydroxycinnamoyltransferase; rxn1112_m): 4-Coumaroyl-CoA + Quinate = CoA + p-Coumaroyl quinic acid
- ModelSEED rxn31996 (p-coumaroyl-CoA:quinate hydroxycinnamoyltransferase; rxn1112_r): 4-Coumaroyl-CoA + Quinate = CoA + p-Coumaroyl quinic acid
- ModelSEED rxn38370 (RXN-2601.n; p-coumaroyl-CoA:quinate hydroxycinnamoyltransferase): 4-Coumaroyl-CoA + Quinate = CoA + p-Coumaroyl quinic acid
